Neurotensin receptor type 2 (gene NTSR2, UniProt O95665, HMDBP07854, locus 2p25.1); also called Levocabastine-sensitive neurotensin receptor, NT-R-2, NTR2

Organism: Homo sapiens
Location: Cell membrane; Multi-pass membrane protein
General function: Involved in G-protein coupled receptor protein signaling pathway
Specific function: Receptor for the tridecapeptide neurotensin. It is associated with G proteins that activate a phosphatidylinositol- calcium second messenger system
Domains: 7tm_1 (PF00001)

Associated metabolites:
Calcium; Levocabastine (PMID 11723247, 8647296, 9080465); Neurotensin

Gene Ontology:
Component: cell part; integral to membrane; intrinsic to membrane; membrane part
Function: neurotensin receptor activity, g-protein coupled; neuropeptide receptor activity; peptide receptor activity, g-protein coupled; peptide receptor activity; receptor activity; signal transducer activity; molecular transducer activity
Process: signaling; signaling pathway; cell surface receptor linked signaling pathway; g-protein coupled receptor protein signaling pathway

References:
PMID 15815621, PMID 15489334, PMID 9851594